# soluble scavenger receptor cysteine-rich domain-containing protein SSC5D
KEGG ortholog K25740
Symbol: SSC5D

[Functional classification]
* KEGG Orthology (KO) > Not Included in Pathway or Brite > Unclassified: signaling and cellular processes > Signaling proteins

[Genes in model organisms]
* Homo sapiens (human): SSC5D
* Mus musculus (house mouse): Ssc5d
* Rattus norvegicus (rat): Ssc5d

[Cross-references]
* GO: 0005044

[References]
* Miro-Julia C et al. Molecular and functional characterization of mouse S5D-SRCRB: a new group B member of the scavenger receptor cysteine-rich superfamily. J Immunol 186:2344-54 (2011) doi:10.4049/jimmunol.1000840
